A compound

## Properties
  Formula: C18H37NO2
  Exact mass: 299.2824
  Mol weight: 299.49

## Reactions
  N-Acylsphingosine + H2O <=> Carboxylate + this compound (R01493, EC 3.5.1.23)
  N-Acylsphingosine + H2O <=> Fatty acid + this compound (R01494, EC 3.5.1.23)
  Acyl-CoA + this compound <=> CoA + N-Acylsphingosine (R01496, EC 2.3.1.24, 2.3.1.291)
  this compound + ATP <=> Sphingosine 1-phosphate + ADP (R01926, EC 2.7.1.91)
  UDP-alpha-D-galactose + this compound <=> UDP + Psychosine (R01928, EC 2.4.1.23, 2.4.1.47)
  CDP-choline + this compound <=> CMP + Sphingosyl-phosphocholine (R01929, EC 2.7.8.10)
  Sphinganine + FAD <=> FADH2 + this compound (R02979, EC 1.3.99.-)
  Sphingosine 1-phosphate + H2O <=> this compound + Orthophosphate (R06521, EC 3.1.3.4, 3.1.3.-)
  D-Glucosylsphingosine + H2O <=> D-Glucose + this compound (R13178, EC 3.2.1.45)
  Psychosine + H2O <=> D-Galactose + this compound (R13179, EC 3.2.1.46)

## Pathways
  Sphingolipid metabolism (map00600)
  Metabolic pathways (map01100)
  Sphingolipid signaling pathway (map04071)
  Apoptosis (map04210)
  Necroptosis (map04217)

## Modules
  Sphingosine biosynthesis (M00099)
  Sphingosine degradation (M00100)

## Networks
  Sphingolipid degradation (nt06014)
  Lysosome (nt06551)

## Classification
  Lipids > SP  Sphingolipids > SP01 Sphingoid bases > SP0101 Sphing-4-enines (Sphingosines)

The compound described above: Sphingosine
KEGG compound C00319
Also called: Sphingenine; Sphingoid; Sphing-4-enine

## Cross-references
  CAS: 123-78-4
  PubChem: 3613
  ChEBI: 16393 194383
  LIPIDMAPS: LMSP01010001
  PDB-CCD: SQS[PDBj]
  J-GLOBAL: J10.894D
